# SCN3B
Type: protein
Organism: Homo sapiens
Identifier: Q9NY72
Protein name: Sodium channel regulatory subunit beta-3

Targets:
- SCN3B is a component of Nax cation channel complex SCN2B-SCN3B variant (complex). PMID 22992729
- SCN3B is a component of Nax cation channel complex, SCN3B-SCN4B variant (complex). PMID 22992729